Pathway figure: Plant alkaloid biosynthetic pathways and expression modulation under stresses
Paper: Integrating stress responses and secondary metabolism: the regulatory functions of histone deacetylases in medicinal plants. Yingdie Yang, et al. Front Plant Sci. 2026 May 28;17(NA). PMC13253510, F2

Caption: Plant alkaloid biosynthetic pathways and expression modulation under stresses. Alkaloids are derived mainly from shikimate-, ornithine/arginine-, and pyridine-nucleotide-related pathways. Abiotic stress activates stress hormones ABA and MeJA, then mediate the expression of key enzymes including tryptophan decarboxylase (TDC), putrescine N-methyltransferase (PMT), hyoscyamine 6β-hydroxylase (H6H), and quinolinate phosphoribosyltransferase (QPT)
